A KEGG ortholog group

## Functional classification
* KEGG Orthology (KO) > Brite Hierarchies > Protein families: signaling and cellular processes > Transporters
* Transporters > Other transporters > Electrochemical potential-driven transporters

This ortholog is cobalt-zinc-cadmium efflux system protein.
KEGG ortholog K16264
Symbol: czcD, zitB

## Genes in model organisms
* Escherichia coli K-12 MG1655: zitB
* Bacillus subtilis subsp. subtilis 168: czcD
* Pseudomonas aeruginosa PAO1: PA0397

## Cross-references
* COG: COG1230
* GO: 0005385
* TC: 2.A.4.1

## References
* Anton A et al. Characteristics of zinc transport by two bacterial cation diffusion facilitators from Ralstonia metallidurans CH34 and Escherichia coli. J Bacteriol 186:7499-507 (2004) doi:10.1128/JB.186.22.7499-7507.2004
* Moore CM et al. Genetic and physiological responses of Bacillus subtilis to metal ion stress. Mol Microbiol 57:27-40 (2005) doi:10.1111/j.1365-2958.2005.04642.x
* Rahman M et al. Probing metal ion substrate-binding to the E. coli ZitB exporter in native membranes by solid state NMR. Mol Membr Biol 25:683-90 (2008) doi:10.1080/09687680802495267
